Organism: Streptococcus pneumoniae (strain CGSP14)

Sub-pathway: L-asparagine from L-aspartate (ammonia route)
Step 1 of 1: Aspartate--ammonia ligase, gene asnA (SPCG_1934), UniProt B2IM49, EC 6.3.1.1
  L-aspartate + NH4(+) + ATP = L-asparagine + AMP + diphosphate + H(+) [RHEA:11372]
  Location: Cytoplasm
  Evidence for the pathway: by sequence model

Pathway: L-asparagine biosynthesis (amino-acid biosynthesis) in Streptococcus pneumoniae (strain CGSP14).
